Caption: Central metabolism of C. jejuni and carbon flux surrounding pyruvate. Pathways and reactions are distinguished by the colour of arrows connecting intermediates; blue, possible anabolic role of EMP pathway; magenta, preferred amino acid catabolism; green, potential futile cycle; black, oxidative citric acid cycle and pyruvate carboxylation/decarboxylation. This composite figure is adapted from previously published information (; ; ).
Paper: Advances in Campylobacter biology and implications for biotechnological applications. Byeonghwa Jeon, et al. Microb Biotechnol. 2010 May;3(3):242-258. PMC3815368, F1
Pathway figure: Central metabolism of C
